Kinase: Gucy2e (guanylate cyclase 2e)
Organism: Mus musculus
Source: PhosphoSitePlus kinase-substrate dataset
Notation: residue and position, then seven residues on each side, with modifiable residues in lower case

Substrates (1):
- Gucy2e (guanylate cyclase 2e): S538 RssLATRsASDIRSV (in vivo); S530 SRKVVQGsRssLATR (in vivo); S533 VVQGsRssLATRsAS (in vivo); S532 KVVQGsRssLATRsA (in vivo)
